Soyasaponin I (cpd05879) in ModelSEED biochemistry

formula C48H77O18, charge -1, mass 941.0; SMILES C[C@@H]1O[C@@H](O[C@H]2[C@H](O[C@H]3[C@H](O[C@H]4CC[C@@]5(C)[C@@H](CC[C@]6(C)[C@@H]5CC=C5[C@@H]7CC(C)(C)C[C@@H](O)[C@]7(C)CC[C@]56C)[C@@]4(C)CO)O[C@H](C(=O)[O-])[C@@H](O)[C@@H]3O)O[C@H](CO)[C@H](O)[C@@H]2O)[C@H](O)[C@H](O)[C@H]1O; InChIKey PTDAHAWQAGSZDD-IOVCITQVSA-M

KEGG C08983; MetaCyc CPD-13255; ChEBI 62916

Formed in:
- Soyasapogenol B + beta-Fabatriose <=> H2O + Soyasaponin I (rxn04361)
- Soyasapogenol B => Soyasaponin I (rxn12011)
- UDP-L-rhamnose + Soyasaponin III <=> UDP + H+ + Soyasaponin I (rxn16600, EC 2.4.1.273)